Reaction: dTDP-4-amino-4,6-dideoxy-D-glucose + 2-Oxoglutarate <-> L-Glutamate + dTDP-4-dehydro-6-deoxy-D-glucose (SABIO-RK)
Pathways: Acarbose and validamycin biosynthesis; Biosynthesis of nucleotide sugars; Biosynthesis of secondary metabolites; Metabolic pathways; O-Antigen nucleotide sugar biosynthesis; Polyketide sugar unit biosynthesis
KEGG Reaction: R02773

Escherichia coli: dTDP-4-amino-4,6-dideoxy-D-glucose transaminase (EC 2.6.1.33), vioA (Q9XCW4). Source: Biochemical characterization of dTDP-D-Qui4N and dTDP-D-Qui4NAc biosynthetic pathways in Shigella dysenteriae type 7 and Escherichia coli O7 (PMID 17905981).
  dTDP-4-dehydro-6-deoxy-D-glucose + L-Glutamate => 2-Oxoglutarate + dTDP-4-amino-4,6-dideoxy-D-glucose; cofactor Pyridoxal phosphate; rate law Michaelis-Menten; recombinant; pH 7.4, 37 °C; concentration(Pyridoxal phosphate) 0.0002 M, concentration(unknown compound) 2.2e-08 M, Km(dTDP-4-dehydro-6-deoxy-D-glucose) 4.58e-05 ± 7.3e-06 M, kcat 5.66 ± 0.41 s^-1, concentration(L-Glutamate) 0.05 M, Vmax 1.25e-07 ± 9e-09 M s^-1, concentration(dTDP-4-dehydro-6-deoxy-D-glucose) 2e-05 to 0.0001 M
Shigella dysenteriae: dTDP-4-amino-4,6-dideoxy-D-glucose transaminase (EC 2.6.1.33), vioA (Q6U1I3). Source: Biochemical characterization of dTDP-D-Qui4N and dTDP-D-Qui4NAc biosynthetic pathways in Shigella dysenteriae type 7 and Escherichia coli O7 (PMID 17905981).
  dTDP-4-dehydro-6-deoxy-D-glucose + L-Glutamate => 2-Oxoglutarate + dTDP-4-amino-4,6-dideoxy-D-glucose; cofactor Pyridoxal phosphate; rate law Michaelis-Menten; recombinant; pH 7.4, 37 °C; concentration(dTDP-4-dehydro-6-deoxy-D-glucose) 5e-05 to 0.002 M, kcat 0.74 ± 0.42 s^-1, Vmax 7.4e-07 ± 4.2e-07 M s^-1, concentration(Pyridoxal phosphate) 0.0002 M, concentration(unknown compound) 1e-06 M, concentration(L-Glutamate) 0.05 M, Km(dTDP-4-dehydro-6-deoxy-D-glucose) 0.00098 ± 0.000157 M